MNXR195941: malonyl-CoA:4-coumaroyl-CoA malonyltransferase (cyclizing, reducing)

Reaction: 3 malonyl-CoA + (E)-4-coumaroyl-CoA + 4 H(+) + NADPH = isoliquiritigenin + 3 CO2 + NADP(+) + 4 CoA + H2O
Mass and charge balanced.
Compounds:
- malonyl-CoA (MNXM1106093; chebi:57384), C24H33N7O19P3S, charge -5, SMILES CC(C)(COP(=O)([O-])OP(=O)([O-])OC[C@H]1O[C@@H](N2C=NC3=C2N=CN=C3N)[C@H](O)[C@@H]1OP(=O)([O-])[O-])[C@@H](O)C(=O)NCCC(=O)NCCSC(=O)CC(=O)[O-]
- (E)-4-coumaroyl-CoA (MNXM1363816; chebi:85008), C30H38N7O18P3S, charge -4, SMILES CC(C)(COP(=O)([O-])OP(=O)([O-])OC[C@H]1O[C@@H](N2C=NC3=C2N=CN=C3N)[C@H](O)[C@@H]1OP(=O)([O-])[O-])[C@@H](O)C(=O)NCCC(=O)NCCSC(=O)/C=C/C1=CC=C(O)C=C1
- H(+) (MNXM1; mnx:PROTON), H, charge 1, SMILES [H+]
- NADPH (MNXM738702; chebi:57783), C21H26N7O17P3, charge -4, SMILES NC(=O)C1=CN([C@@H]2O[C@H](COP(=O)([O-])OP(=O)([O-])OC[C@H]3O[C@@H](N4C=NC5=C4N=CN=C5N)[C@H](OP(=O)([O-])[O-])[C@@H]3O)[C@@H](O)[C@H]2O)C=CC1
- isoliquiritigenin (MNXM1106769; chebi:310312), C15H12O4, charge 0, SMILES O=C(/C=C/C1=CC=C(O)C=C1)C1=C(O)C=C(O)C=C1
- CO2 (MNXM13; chebi:16526), CO2, charge 0, SMILES O=C=O
- NADP(+) (MNXM5; chebi:58349), C21H25N7O17P3, charge -3, SMILES NC(=O)C1=CC=C[N+]([C@@H]2O[C@H](COP(=O)([O-])OP(=O)([O-])OC[C@H]3O[C@@H](N4C=NC5=C4N=CN=C5N)[C@H](OP(=O)([O-])[O-])[C@@H]3O)[C@@H](O)[C@H]2O)=C1
- CoA (MNXM727276; chebi:57287), C21H32N7O16P3S, charge -4, SMILES CC(C)(COP(=O)([O-])OP(=O)([O-])OC[C@H]1O[C@@H](N2C=NC3=C2N=CN=C3N)[C@H](O)[C@@H]1OP(=O)([O-])[O-])[C@@H](O)C(=O)NCCC(=O)NCCS
- H2O (WATER; mnx:WATER), H2O, charge 0, SMILES [H]O[H]
EC numbers: 1.3.1.-; 2.3.1.170 (6'-deoxychalcone synthase); 2.3.1.74 (chalcone synthase)

The same reaction in each source database:
- KEGG R06568 (malonyl-CoA:4-coumaroyl-CoA malonyltransferase (cyclizing, reducing)): p-Coumaroyl-CoA + 3 Malonyl-CoA + NADPH + H+ <=> Isoliquiritigenin + 4 CoA + 3 CO2 + NADP+ + H2O
- MetaCyc RXN-3142: 4 H+ + (E)-4-coumaroyl-CoA + 3 malonyl-CoA + NADPH => isoliquiritigenin + 4 coenzyme A + 3 CO2 + NADP+ + H2O
- ModelSEED rxn07219 (malonyl-CoA:4-coumaroyl-CoA malonyltransferase (cyclizing, reducing); 6'-deoxychalcone synthase; R06568): NADPH + 4 H+ + 3 Malonyl-CoA + 4-Coumaroyl-CoA = H2O + NADP + 4 CoA + 3 CO2 + Isoliquiritigenin
